kat5a (ZFIN:ZDB-GENE-040718-57)
GO-CAM causal activity model. Organism: Danio rerio.

Annotated activities:
- kat5a acts causally upstream of or within primitive erythrocyte differentiation [mutant phenotype: PMID 24240475]
- kat5a acts causally upstream of or within primitive hemopoiesis [mutant phenotype: PMID 24240475]